MNXR143780: procollagen glucosyltransferase

Reaction: UDP + H(+) + (5R)-5-O-[alpha-D-glucosyl-(1->2)-beta-D-galactosyl]-5-hydroxy-L-lysine residue = (5R)-5-O-(beta-D-galactosyl)-5-hydroxy-L-lysine residue + UDP-alpha-D-glucose
Mass and charge balanced.
Compounds:
- UDP (MNXM1102128; chebi:58223), C9H11N2O12P2, charge -3, SMILES O=C1C=CN([C@@H]2O[C@H](COP(=O)([O-])OP(=O)([O-])[O-])[C@@H](O)[C@H]2O)C(=O)N1
- H(+) (MNXM1; mnx:PROTON), H, charge 1, SMILES [H+]
- (5R)-5-O-[alpha-D-glucosyl-(1->2)-beta-D-galactosyl]-5-hydroxy-L-lysine residue (MNXM4937; chebi:133452), C18H33N2O12*2, charge 1, SMILES [*]N[C@@H](CC[C@H](C[NH3+])O[C@@H]1O[C@H](CO)[C@H](O)[C@H](O)[C@H]1O[C@H]1O[C@H](CO)[C@@H](O)[C@H](O)[C@H]1O)C([*])=O
- (5R)-5-O-(beta-D-galactosyl)-5-hydroxy-L-lysine residue (MNXM12753; chebi:133443), C12H23N2O7*2, charge 1, SMILES [*]N[C@@H](CC[C@H](C[NH3+])O[C@@H]1O[C@H](CO)[C@H](O)[C@H](O)[C@H]1O)C([*])=O
- UDP-alpha-D-glucose (MNXM1364019; chebi:58885), C15H22N2O17P2, charge -2, SMILES O=C1C=CN([C@@H]2O[C@H](COP(=O)([O-])OP(=O)([O-])O[C@H]3O[C@H](CO)[C@@H](O)[C@H](O)[C@H]3O)[C@@H](O)[C@H]2O)C(=O)N1
EC numbers: 2.4.1.66 (procollagen glucosyltransferase)

The same reaction in each source database:
- MetaCyc PROCOLLAGEN-GLUCOSYLTRANSFERASE-RXN: UDP-alpha-D-glucose + a [procollagen]-(5R)-5-O-(beta-D-galactosyloxy)-L-lysine => a [procollagen]-(5R)-5-O-[alpha-D-glucosyl-(1->2)-beta-D-galactosyl]-5-hydroxy-L-lysine + UDP + H+
